FGF23: pathway-derived functional interactions
Reactome functional interaction network. Organism: Homo sapiens.

- FGF23 acts on [activation, catalysis] HRAS, KRAS, NRAS.
- FGF23 acts on [catalysis, same complex, shared input] RPS27A, UBA52, UBB, UBC.
- FGF23 acts on and is acted on by [activation, catalysis, same complex, shared input] FAM20C.
- FGF23 acts on and is acted on by [activation, catalysis, shared input] FGF2.
- FGF23 acts on and is acted on by [catalysis, same complex, shared input] FGFR2, FGFR3, FGFR4, FRS2, KLB.
- FGF23 acts on and is acted on by [catalysis, shared input] FGF1, FGF10, FGF16, FGF17, FGF18, FGF19, FGF20, FGF22, FGF3, FGF4, FGF5, FGF6, FGF7, FGF8, FGF9.
- FGF23 is acted on by [activation] FAM20A, GIPC1, IL1RAP, IL1RL1, IL33, IRAK1, IRAK4, MYD88, TGFBR3, TRAF6.
- FGF23 is acted on by [catalysis] GALNT3, MAPK1, MAPK3.
- FGF23 is functionally linked, without direction, to [activation, inhibition] ANOS1.
- FGF23 is functionally linked, without direction, to [same complex, shared input] CBL, FLRT1, FLRT2, FLRT3, FRS3, GAB1, GRB2, PIK3CA, PIK3R1, PLCG1, PTPN11, SHC1, SOS1.
- FGF23 is functionally linked, without direction, to [same complex] KL, PIK3CB, PIK3R2.
- FGF23 is inhibited by (-) [inhibition, same complex, shared input] FGFR1.